A glycan

## Properties
Mass: 1479.4
Composition: (Gal)1 (GlcNAc)4 (Man)3

This glycan is (Gal)1 (GlcNAc)4 (Man)3.
KEGG glycan G05476

## Cross-references
CCSD
GlyTouCan: G88784SV
JCGGDB: JCGG-STR011694
